A biochemical reaction

## Equation
[Protein]-L-cysteine + Pyridinium-3-carboxy-5-thiocarboxylic acid mononucleotide + ATP + Reduced acceptor <=> [Protein]-L-cysteine + Pyridinium-3,5-bisthiocarboxylate mononucleotide + AMP + Diphosphate + Acceptor

## Compounds
- ATP (C00002, C10H16N5O13P3)
- Diphosphate (C00013, H4P2O7)
- AMP (C00020, C10H14N5O7P)
- Acceptor (C00028)
- Reduced acceptor (C00030)
- [Protein]-L-cysteine (C02743, C4H6N2O2SR2)
- Pyridinium-3,5-bisthiocarboxylate mononucleotide (C21767, C12H15NO9PS2)
- Pyridinium-3-carboxy-5-thiocarboxylic acid mononucleotide (C21878, C12H15NO10PS)

This reaction is pyridin-1-ium-3,5-bisthiocarboxylate mononucleotide sufo-lyase.
KEGG reaction R13532

## Enzymes
- extrinsic cysteine-dependent pyridinium-3,5-bisthiocarboxylic acid mononucleotide synthase (EC 4.4.1.45)

## Comment
- two-step reaction (see R12063+R13533)
